Pathway: riboflavin biosynthesis
Organism: Halorubrum lacusprofundi (strain ATCC 49239 / DSM 5036 / JCM 8891 / ACAM 34)

Class: Cofactor biosynthesis

Sub-pathway: riboflavin from 2-hydroxy-3-oxobutyl phosphate and 5-amino-6-(D-ribitylamino)uracil
Step 1 of 2: 6,7-dimethyl-8-ribityllumazine synthase, gene ribH (Hlac_0831), UniProt B9LUV3, EC 2.5.1.78
  (2S)-2-hydroxy-3-oxobutyl phosphate + 5-amino-6-(D-ribitylamino)uracil = 6,7-dimethyl-8-(1-D-ribityl)lumazine + phosphate + 2 H2O + H(+) [RHEA:26152]
  Function: Catalyzes the formation of 6,7-dimethyl-8-ribityllumazine by condensation of 5-amino-6-(D-ribitylamino)uracil with 3,4-dihydroxy-2-butanone 4-phosphate. This is the penultimate step in the biosynthesis of riboflavin.
  Evidence for the pathway: by sequence model
